Pitpnm3, PITPNM family member 3 (Mus musculus)
==============================================

Lipid-related gene in the LIPID MAPS Proteome Database (LMP003977). Gene ID 327958. UniProt Q3UHE1.

Synonyms: A330068P14Rik; AI848332; Ackr6; Gm880
Alternate names: membrane-associated phosphatidylinositol transfer protein 3; NIR-1; PITPnm 3; pyk2 N-terminal domain-interacting receptor 1; phosphatidylinositol transfer protein, membrane-associated 3
Map Location: 11 B4 11
Function: Catalyzes the transfer of phosphatidylinositol and phosphatidylcholine between membranes (in vitro). Binds calcium ions (By similarity). {ECO:0000250}.
Similarity: Belongs to the PtdIns transfer protein family. PI transfer class IIA subfamily. {ECO:0000305}.
Similarity: Contains 1 DDHD domain. {ECO:0000255 PROSITE- ProRule:PRU00378}.
Subcellular Location: Endomembrane system {ECO:0000305}; Peripheral membrane protein {ECO:0000305}.
Subunit: Interacts with PTK2B via its C-terminus. {ECO:0000250}.
GO function: lipid binding (IEA); metal ion binding (IEA)
GO process: transport (IEA)
GO component: intracellular (IEA); membrane (IEA)
Domains: DDHD; HAD-like domain; LNS2, Lipin/Ned1/Smp2; Phosphatidylinositol transfer protein